Relations of Homo sapiens ZNF865 in Comparative Toxicogenomics Database, through Pathway Commons

ZNF865 is affected by butanal [PMID 26079696]; dicrotophos [PMID 28302478]; methylisothiazolinone [PMID 31629900]; ozone [PMID 35430440]; pentanal [PMID 26079696]; valproic acid [PMID 28853863, 29201983].